Curated chemical-gene interactions, Comparative Toxicogenomics Database
Organism: Sus scrofa

Effects on cell and tissue processes:
- [deoxynivalenol affects regulation of metabolic process] which results in decreased abundance of the compound, in Serum (PMID 35307453)

Compound: 5-fluorouridine (MeSH C001943)
